SLC15A2 (Homo sapiens): relations recorded in Recon X
The pairs below are inferred automatically from reactions and complexes. Any citations are for those, not for the pair itself.

SLC15A2 catalyses a step that follows the step catalysed by GGT1 [PMID 12905028, 15469854].
SLC15A2 catalyses a step that precedes the step catalysed by ANPEP [PMID 12675513, 12905028]; LAP3 [PMID 12675513, 12905028]; NME1 [PMID 1968061, 3511062, 12905028]; NME1-NME2 [PMID 1968061, 3511062, 12905028]; NME2 [PMID 1968061, 3511062, 12905028]; NME3 [PMID 1968061, 3511062, 12905028]; NME4 [PMID 1968061, 3511062, 12905028]; NME5 [PMID 1968061, 3511062, 12905028]; NME6 [PMID 1968061, 3511062, 12905028]; NME7 [PMID 1968061, 3511062, 12905028]; PKLR [PMID 1968061, 3511062, 12905028]; PKM [PMID 1968061, 3511062, 12905028].
SLC15A2 controls transport of the chemical L-cysteinylglycine [PMID 12905028].